Equation: (2E,6E)-farnesyl diphosphate = (+)-beta-chamigrene + diphosphate
Participants:
- (2E,6E)-farnesyl diphosphate [2-trans,6-trans-farnesyl diphosphate(3−)]: CHEBI:175763; formula C15H25O7P2, charge -3; SMILES CC(C)=CCC/C(C)=C/CC/C(C)=C/COP(=O)([O-])OP(=O)([O-])[O-]
- (+)-beta-chamigrene [(+)-β-chamigrene]: CHEBI:61746; formula C15H24, charge 0; SMILES C=C1CCCC(C)(C)[C@]12CC=C(C)CC2
- diphosphate [diphosphate(3−)]: CHEBI:33019; formula HO7P2, charge -3; SMILES O=P([O-])([O-])OP(=O)([O-])O
Reaction SMILES (left to right): CC(C)=CCC/C(C)=C/CC/C(C)=C/COP(=O)([O-])OP(=O)([O-])[O-]>>C=C1CCCC(C)(C)[C@]12CC=C(C)CC2.O=P([O-])([O-])OP(=O)([O-])O
Status: approved, chemically balanced.

Enzymes curated in Swiss-Prot (1 proteins, 1 organisms):
- Arabidopsis thaliana (Mouse-ear cress): BS (Q4KSH9; physiological direction left-to-right; experimental; PMID:15918888)

Literature: PMID:15918888, PMID:15965019

Enzyme classification: EC 4.2.3.78, beta-chamigrene synthase
Gene Ontology function: GO:0102883 (+)-beta-chamigrene synthase activity
Cross-references: MetaCyc RXN-8424; KEGG R10598
Rhea entry RHEA:30379.
